C16 sphingomyelin (cpd26610) in ModelSEED biochemistry

formula C39H79N2O6P, charge 0, mass 702.0; SMILES CCCCCCCCCCCCC/C=C/[C@@H](O)[C@H](COP(=O)([O-])OCC[N+](C)(C)C)NC(=O)CCCCCCCCCCCCCCC; InChIKey RWKUXQNLWDTSLO-GWQJGLRPSA-N

Synonyms: (2S,3R,4E)-2-(hexadecanoylamino)-3-hydroxyoctadec-4-en-1-yl 2-(trimethylazaniumyl)ethyl phosphate; (2S,3R,4E)-2-(palmitoylamino)-3-hydroxyoctadec-4-en-1-yl 2-(trimethylazaniumyl)ethyl phosphate; (2S,3R,4E)-3-hydroxy-2-(palmitoylamino)octadec-4-en-1-yl 2-(trimethylazaniumyl)ethyl phosphate; C16-sphingomyelin; N-(hexadecanoyl)-sphing-4-enine-1-phosphocholine; N-hexadecanoylsphing-4-enine-1-phosphocholine; N-hexadecanoylsphingomyelin; N-hexadecanoylsphingosine-1-phosphocholine

MetaCyc CPD66-42; ChEBI 78646

Formed in:
- C16 sphingomyelin [inside] <=> C16 sphingomyelin [outside] (rxn52296)
Consumed in:
- H2O + C16 sphingomyelin => H+ + Phosphocholine + sphing-4-enine-16-ceramide (rxn52129)